hypothetical protein (PA1734)

Organism: Pseudomonas aeruginosa PAO1
Location: Unknown
Specific function: electron carrier activity, heme binding, iron ion binding